Metoprolol
Cavia porcellus, Comparative Toxicogenomics Database, MeSH D008790

Effects on cell and tissue processes:
- Metoprolol affects regulation of the force of heart contraction by chemical signal, in Cardiovascular System (PMID 24189130)
